# small subunit ribosomal protein aS21
KEGG ortholog K07580
Symbol: RP-S21a, rps21a

Pathways:
  Ribosome (map03010)

Functional classification:
  KEGG Orthology (KO) > Not Included in Pathway or Brite > Unclassified: genetic information processing > Translation

Cross-references:
  COG: COG2888
